Bordbar2011_TissueSpecific-Adipocyte_MetabolicNetwork (BioModels MODEL1111070000): Fatty acid activation
Organism: Homo sapiens
22 reactions and 12 genes.

- ATP + Coenzyme A + dodecanoate (C12:0) <-> AMP + Dodecanoyl-CoA (n-C12:0CoA) + Diphosphate in the cytoplasm. fatty-acid--CoA ligase (dodecanoate, C12:0), encoded by NM_001995.2 or NM_016234.3 or NM_004457.3 or NM_203372.1 or NM_004458.1 or NM_203379.1 or NM_203380.1 or NM_001009185.1 or NM_015256.2 or NM_022977.1.
- ATP + Coenzyme A + tetradecanoate (C14:0) <-> AMP + Diphosphate + Tetradecanoyl-CoA (n-C14:0CoA) in the cytoplasm. fatty-acid--CoA ligase (tetradecanoate), encoded by NM_022977.1 or NM_004457.3 or NM_001995.2 or NM_203379.1 or NM_015256.2 or NM_203372.1 or NM_203380.1 or NM_016234.3 or NM_001009185.1 or NM_004458.1.
- ATP + Coenzyme A + tetradecenoate (C14:1, n-5) <-> AMP + Diphosphate + tetradecenoyl-CoA (C14:1CoA, n-5) in the cytoplasm. fatty-acid--CoA ligase (tetradecenoate, C14:1 n-5), encoded by NM_004458.1 or NM_203380.1 or NM_001995.2 or NM_004457.3 or NM_022977.1 or NM_016234.3 or NM_203372.1 or NM_203379.1.
- ATP + Coenzyme A + hexadecanoate (n-C16:0) <-> AMP + Palmitoyl-CoA (n-C16:0CoA) + Diphosphate in the cytoplasm. fatty-acid--CoA ligase (hexadecanoate) (EC 6.2.1.3), encoded by NM_022977.1 or NM_001995.2 or NM_004458.1 or NM_004457.3 or NM_203372.1 or NM_016234.3 or NM_001009185.1 or NM_203379.1 or NM_203380.1 or NM_015256.2.
- ATP + Coenzyme A + hexadecenoate (C16:1, n-7) <-> AMP + hexadecenoyl-CoA (C16:1CoA, n-7) + Diphosphate in the cytoplasm. fatty-acid--CoA ligase (hexadecenoate, C16:1 n-7), encoded by NM_203372.1 or NM_203379.1 or NM_001009185.1 or NM_004457.3 or NM_203380.1 or NM_016234.3 or NM_015256.2 or NM_001995.2 or NM_004458.1 or NM_022977.1.
- ATP + Coenzyme A + hexadecenoate (C16:1, n-9) <-> AMP + hexadecenoyl-CoA (C16:1CoA, n-9) + Diphosphate in the cytoplasm. fatty-acid--CoA ligase (hexadecenoate, C16:1 n-9), encoded by NM_203372.1 or NM_203380.1 or NM_004458.1 or NM_016234.3 or NM_001995.2 or NM_004457.3 or NM_022977.1 or NM_203379.1.
- ATP + Coenzyme A + heptadecenoate (C17:1, n-8) <-> AMP + heptadecenoyl CoA (C17:1CoA, n-8) + Diphosphate in the cytoplasm. fatty-acid--CoA ligase (heptadecenoate, C17:1 n-8), encoded by NM_004458.1 or NM_203380.1 or NM_001995.2 or NM_004457.3 or NM_022977.1 or NM_016234.3 or NM_203372.1 or NM_203379.1.
- ATP + Coenzyme A + octadecanoate (n-C18:0) <-> AMP + Diphosphate + Stearyl-CoA (n-C18:0CoA) in the cytoplasm. fatty-acid--CoA ligase (octadecanoate) (EC 6.2.1.3), encoded by NM_022977.1 or NM_001995.2 or NM_004457.3 or NM_203380.1 or NM_203372.1 or NM_203379.1 or NM_016234.3 or NM_001009185.1 or NM_015256.2 or NM_004458.1.
- ATP + Coenzyme A + octadecenoate (C18:1, n-5) <-> AMP + octadecenoyl-CoA (C18:1CoA, n-5) + Diphosphate in the cytoplasm. fatty-acid--CoA ligase (octadecenoate, C18:1 n-5), encoded by NM_203380.1 or NM_004457.3 or NM_022977.1 or NM_001995.2 or NM_203372.1 or NM_001995.2 or NM_016234.3 or NM_004458.1 or NM_203379.1.
- ATP + Coenzyme A + octadecenoate (C18:1, n-7) <-> AMP + octadecenoyl-CoA (C18:1CoA, n-7) + Diphosphate in the cytoplasm. fatty-acid--CoA ligase (octadecenoate, C18:1 n-7), encoded by NM_022977.1 or NM_203380.1 or NM_001995.2 or NM_004457.3 or NM_203372.1 or NM_016234.3 or NM_004458.1 or NM_203379.1.
- ATP + Coenzyme A + octadecenoate (C18:1, n-9) <-> AMP + octadecenoyl-CoA (C18:1CoA, n-9) + Diphosphate in the cytoplasm. fatty-acid--CoA ligase (octadecenoate, C18:1 n-9), encoded by NM_203372.1 or NM_001995.2 or NM_004457.3 or NM_004458.1 or NM_203380.1 or NM_015256.2 or NM_022977.1 or NM_203379.1 or NM_016234.3 or NM_001009185.1.
- ATP + Coenzyme A + octadecadienoate (C18:2, n-6) <-> AMP + octadecadienoyl-CoA (C18:2CoA, n-6) + Diphosphate in the cytoplasm. fatty-acid--CoA ligase (octadecadienoate, C18:2 n-6), encoded by NM_001995.2 or NM_004457.3 or NM_203372.1 or NM_203379.1 or NM_004458.1 or NM_015256.2 or NM_022977.1 or NM_203380.1 or NM_016234.3 or NM_001009185.1.
- ATP + Coenzyme A + eicosenoate (C20:1, n-11) <-> AMP + eicosenoyl-CoA (C20:1CoA, n-11) + Diphosphate in the cytoplasm. fatty-acid--CoA ligase (eicosenoate, C20:1 n-11), encoded by NM_203372.1 or NM_203379.1 or NM_001995.2 or NM_004458.1 or NM_203380.1 or NM_004457.3 or NM_022977.1 or NM_016234.3.
- ATP + Coenzyme A + eicosenoate (C20:1, n-9) <-> AMP + eicosenoyl-CoA (C20:1CoA, n-9) + Diphosphate in the cytoplasm. fatty-acid--CoA ligase (eicosenoate, C20:1 n-9), encoded by NM_004458.1 or NM_203380.1 or NM_015256.2 or NM_004457.3 or NM_203372.1 or NM_022977.1 or NM_203379.1 or NM_016234.3 or NM_001009185.1 or NM_001995.2.
- ATP + Coenzyme A + docosahexaenoate (C22:6, n-3) <-> AMP + docosahexaenoyl-CoA (C22:6CoA, n-3) + Diphosphate in the cytoplasm. fatty-acid--CoA ligase (docosahexaenoate, C22:6 n-3), encoded by NM_001995.2 or NM_203380.1 or NM_015256.2 or NM_004457.3 or NM_203372.1 or NM_203379.1 or NM_016234.3 or NM_001009185.1 or NM_004458.1 or NM_022977.1.
- 3 H+ + Malonyl-CoA + 2 Nicotinamide adenine dinucleotide phosphate - reduced + octanoate -> CO2 + Coenzyme A + Decanoate + H2O + 2 Nicotinamide adenine dinucleotide phosphate in the cytoplasm. fatty acid synthase (n-C10:0) (EC 2.3.1.85), encoded by NM_004104.4.
- 17 H+ + 6 Malonyl-CoA + 12 Nicotinamide adenine dinucleotide phosphate - reduced + Propanoyl-CoA (C3:0CoA) -> 6 CO2 + 7 Coenzyme A + 5 H2O + 12 Nicotinamide adenine dinucleotide phosphate + pentadecanoate (C15:0) in the cytoplasm. fatty acid synthase (C15:0), cytosol, encoded by NM_004104.4.
- 3 H+ + Malonyl-CoA + 2 Nicotinamide adenine dinucleotide phosphate - reduced + pentadecanoate (C15:0) -> CO2 + Coenzyme A + H2O + heptadecanoate (C17:0) + 2 Nicotinamide adenine dinucleotide phosphate in the cytoplasm. fatty acid synthase (C17:0), cytosol, encoded by NM_004104.4.
- ATP + Coenzyme A + heptadecanoate (C17:0) <-> AMP + heptadecanoyl CoA (C17:0CoA) + Diphosphate in the cytoplasm. fatty-acid--CoA ligase (heptadecanoate, C17:0), encoded by NM_203379.1 or NM_001009185.1 or NM_203380.1 or NM_016234.3 or NM_015256.2 or NM_001995.2 or NM_004458.1 or NM_022977.1 or NM_004457.3 or NM_203372.1.
- 3 H+ + Malonyl-CoA + 2 Nicotinamide adenine dinucleotide phosphate - reduced + octadecanoate (n-C18:0) -> CO2 + Coenzyme A + Eicosanoate (n-C20:0) + H2O + 2 Nicotinamide adenine dinucleotide phosphate in the cytoplasm. fatty acid synthase (n-C20:0), encoded by NM_004104.4.
- ATP + Coenzyme A + Eicosanoate (n-C20:0) <-> AMP + Eicosanoyl-CoA (n-C20:0CoA) + Diphosphate in the cytoplasm. fatty-acid--CoA ligase (eicosanoate, C20:0), encoded by NM_001995.2 or NM_203372.1 or NM_016234.3 or NM_001009185.1 or NM_004457.3 or NM_004458.1 or NM_022977.1 or NM_203379.1 or NM_203380.1 or NM_015256.2.
- ATP + Coenzyme A + Propionate <-> AMP + Propanoyl-CoA (C3:0CoA) + Diphosphate in the mitochondrion. propionyl-CoA synthetase, mitochondrial, encoded by NM_032501.2.

Genes: NM_001995.2, NM_016234.3, NM_004457.3, NM_203372.1, NM_004458.1, NM_203379.1, NM_203380.1, NM_001009185.1, NM_015256.2, NM_022977.1, NM_004104.4, NM_032501.2